MNXR111577: R07994

Reaction: isoliquiritigenin = butein
Not balanced or not checked.
Compounds:
- isoliquiritigenin (MNXM1106769; chebi:310312), C15H12O4, charge 0, SMILES O=C(/C=C/C1=CC=C(O)C=C1)C1=C(O)C=C(O)C=C1
- butein (MNXM736300; chebi:3237), C15H12O5, charge 0, SMILES O=C(/C=C/C1=CC(O)=C(O)C=C1)C1=C(O)C=C(O)C=C1

The same reaction in each source database:
- KEGG R07994: Isoliquiritigenin <=> Butein
- ModelSEED rxn07784 (R07994): Isoliquiritigenin = Butein
